EC 1.8.3.1: sulfite oxidase (BRENDA) (part 3 of 5)

Hoffmann, C.; Ben-Zeev, B.; Anikster, Y.; Nissenkorn, A.; Brand, N.; Kuint, J.; Kushnir, T. Magnetic resonance imaging and magnetic resonance spectroscopy in isolated sulfite oxidase deficiency (2007), J. Child Neurol., 22, 1214-1221.
Organisms: Homo sapiens
Protein: SUOX (P51687) (three patients with isolated sulfite oxidase deficiency, who manifested intractable seizures and severe hypotonia in the immediate postnatal period with an unknown diagnosis, despite extensive workup)
Variants: isolated sulfite oxidase deficiency, extensive brain damage in the gray matter and more pronounced damage in the white matter, without subsequent recovery. Early onset of energetic and metabolic imbalance. Impaired energetic status and accumulated metabolites
Application: medicine (magnetic resonance imaging and magnetic resonance spectroscopy measurements may help differentiate isolated sulfite oxidase deficiency from hypoxic-ischemic condition in patients in whom this diagnosis is not clinically suspected and may lead to further genetic antenatal inquiry that may prevent the birth of other infants affected with this severe and incurable congenital disease)
Names used: SUOX

Astashkin, A.V.; Klein, E.L.; Enemark, J.H. Toward modeling the high chloride, low pH form of sulfite oxidase: Ka-band ESEEM of equatorial chloro ligands in oxomolybdenum(V) complexes (2007), J. Inorg. Biochem., 101, 1623-1629.
Organisms: synthetic construct
Metals and ions: Cl- (equatorial coordination of chloride in the enzyme. Chloride in low pH sulfite oxidase can only be weakly coordinated to the axial position, trans to the oxo ligand); Mo (the putative chlorine nucleus is, in all probability, weakly coordinated to the Mo(V) complex of the enzyme)

Workun, G.J.; Moquin, K.; Rothery, R.A.; Weiner, J.H. Evolutionary persistence of the molybdopyranopterin-containing sulfite oxidase protein fold (2008), Microbiol. Mol. Biol. Rev., 72, 228-48.
Organisms: Arabidopsis thaliana, Bacillus licheniformis, Bacillus sp. (in: Bacteria), Bacillus sp. (in: Bacteria) NRRL B-14911, Chlorella vulgaris, Deinococcus radiodurans, Erythrobacter litoralis, Escherichia coli, Homo sapiens, Maribacter sp. HTCC2170, Ogataea angusta, Paenarthrobacter aurescens, Roseovarius nubinhibens, Rubrobacter xylanophilus, Saccharopolyspora erythraea, Spinacia oleracea, Streptomyces ambofaciens, Thermus thermophilus, Zea mays, Gallus gallus, Rhizorhabdus wittichii RW1
Protein: SOX (Q9S850) [Arabidopsis thaliana]; SUOX (P07850) [Gallus gallus]; A5V4U9 [Rhizorhabdus wittichii RW1]
Substrates and products: R138, R190, and R450 contribute to a positively charged binding pocket, which stabilizes substrate/product binding [Gallus gallus]
Metals and ions: Mo [Homo sapiens, Spinacia oleracea, Chlorella vulgaris, Gallus gallus]; Mo (the organism is comprised of only the Mo-PPT binding SUOX fold itself) [Escherichia coli]
Inhibitors (-): is inactivated in the dark via a process in which a Ser residue (Ser543) in the hinge region connecting the Mo-PPT dimerization domain with the heme b5 domain is phosphorylated, followed by binding of the NIA inhibitor protein [Spinacia oleracea]
Localisation: cytoplasm [Deinococcus radiodurans]; periplasm [Thermus thermophilus, Escherichia coli]
Source tissue: liver [Gallus gallus]
Variants: A208D (SUOX deficiency) [Homo sapiens]; G473D (SUOX deficiency) [Homo sapiens]; SUOX deficiency is typically inherited as a recessive autosomal trait for which there is no known therapy and typically results in death in infancy [Homo sapiens]; R138Q (the side chain nitrogen of the Gln appears to be within the coordination sphere of the Mo) [Gallus gallus]; R160Q (mutation increases the Km for sulfite and decreases the kcat, resulting in a 1000fold decrease in catalytic efficiency. Reveals an increase in coordination number for the Mo, from 5 to 6) [Homo sapiens]; S370Y (SUOX deficiency) [Homo sapiens]
Subunits: pentamer (crystallography) [Escherichia coli]
Names used: NIA [Spinacia oleracea, Zea mays, Ogataea angusta, Chlorella vulgaris]; sulfite oxidase [Thermus thermophilus, Escherichia coli, Homo sapiens, Spinacia oleracea, Zea mays, Ogataea angusta, Bacillus sp. (in: Bacteria), Bacillus licheniformis, Chlorella vulgaris, Saccharopolyspora erythraea, Paenarthrobacter aurescens, Deinococcus radiodurans, Arabidopsis thaliana, Streptomyces ambofaciens, Erythrobacter litoralis, Rubrobacter xylanophilus, Rhizorhabdus wittichii RW1, Maribacter sp. HTCC2170, Roseovarius nubinhibens, Gallus gallus]; SUOX [Thermus thermophilus, Escherichia coli, Homo sapiens, Spinacia oleracea, Zea mays, Ogataea angusta, Bacillus sp. (in: Bacteria), Bacillus licheniformis, Chlorella vulgaris, Saccharopolyspora erythraea, Paenarthrobacter aurescens, Deinococcus radiodurans, Arabidopsis thaliana, Streptomyces ambofaciens, Erythrobacter litoralis, Rubrobacter xylanophilus, Rhizorhabdus wittichii RW1, Maribacter sp. HTCC2170, Roseovarius nubinhibens, Gallus gallus]; YedY [Escherichia coli]

Basheer, S.N.; Waters, P.J.; Lam, C.W.; Acquaviva-Bourdain, C.; Hendson, G.; Poskitt, K.; Hukin, J. Isolated sulfite oxidase deficiency in the newborn: lactic acidaemia and leukoencephalopathy (2007), Neuropediatrics, 38, 38-41.
Organisms: Homo sapiens
Variants: Y343X (isolated sulfite oxidase deficiency, shows early neonatal leukoencephalopathy and extensive symmetric cerebral injury especially white matter and basal ganglia)
Application: medicine (low plasma total homocysteine is a valuable early indicator of sulfite oxidase dysfunction, providing a crucial first-line screen, whereas plasma cystine is not always informative in the first few days of life)

Haensch, R.; Lang, C.; Rennenberg, H.; Mendel, R.R. Significance of plant sulfite oxidase (2007), Plant Biol., 9, 589-595.
Organisms: Arabidopsis thaliana, Cytisus scoparius, Gallus gallus, Hedera helix, Homo sapiens, Nicotiana plumbaginifolia, Phragmites australis, Populus tremula x Populus alba, Quercus ilex, Rattus norvegicus, Spinacia oleracea
Protein: ecotype Columbia [Arabidopsis thaliana]
Substrates and products: sulfite + cytochrome c -> sulfate + reduced cytochrome c [Rattus norvegicus]; sulfite + ferricyanide + H2O -> sulfate + ferrocyanide [Arabidopsis thaliana]; sulfite + O2 + H2O -> sulfate + H2O2 [Arabidopsis thaliana]
Metals and ions: Molybdenum [Gallus gallus, Arabidopsis thaliana]
Activators (+): 2fold increase in SO activity in fumigated leaf material as compared to non-fumigated plants [Cytisus scoparius]; 4fold increase in sulfite oxidase activity in fumigated leaf material as compared to non-fumigated plants [Quercus ilex]; no variation in SO activity between fumigated and non-fumigated plants [Phragmites australis, Hedera helix]
KM: 0.0226 mM for sulfite [Arabidopsis thaliana]
Localisation: mitochondrion [Rattus norvegicus]; peroxisome [Arabidopsis thaliana, Nicotiana plumbaginifolia]
Source tissue: leaf [Populus tremula x Populus alba]; leaf (SO shows constitutive expression without any pronounced diurnal rhythm. No difference at the protein level in younger or older rosette or stem leaves) [Arabidopsis thaliana]; liver [Rattus norvegicus]
Variants: in tobacco mutants lacking the molybdenum cofactor and, therefore, also lacking active peroxisomal sulfite oxidase, the total sulfite oxidizing capacity of cell extracts decreased to 40% of the wild-type [Nicotiana plumbaginifolia]
Molecular weight: 43300 Da (sequence analysis) [Arabidopsis thaliana]
Cloning: overexpressed in transgenic poplar plants with SO2 gas [Arabidopsis thaliana]
Application: medicine (deficiency in SO, due to either a defect in molybdopterin cofactor biosynthesis or a mutation in the apo-enzyme gene itself, leads to dramatic neurological problems that can cause death in early infancy) [Homo sapiens]; SO may play a role in protecting catalase from sulfite damage. SO may possibly serve as a safety valve to detoxify excess amounts of sulfite and protect the cell from sulfitolysis [Arabidopsis thaliana]; SO may possibly serve as a safety valve to detoxify excess amounts of sulfite and protect the cell from sulfitolysis [Cytisus scoparius]; sulfite oxidase may possibly serve as a safety valve to detoxify excess amounts of sulfite and protect the cell from sulfitolysis [Quercus ilex]

Brychkova, G.; Xia, Z.; Yang, G.; Yesbergenova, Z.; Zhang, Z.; Davydov, O.; Fluhr, R.; Sagi, M. Sulfite oxidase protects plants against sulfur dioxide toxicity (2007), Plant J., 50, 696-709.
Organisms: Arabidopsis thaliana, Solanum lycopersicum
Protein: ecotype Columbia [Arabidopsis thaliana]; SO (A5H1Q7) [Solanum lycopersicum]
Substrates and products: sulfite + ferricyanide + H2O -> sulfate + ferrocyanide [Arabidopsis thaliana, Solanum lycopersicum]; sulfite + O2 + H2O -> sulfate + H2O2 [Arabidopsis thaliana, Solanum lycopersicum]
Activators (+): SO is constitutively expressed and is not significantly induced by SO2, whereas the SiR transcript involved in sulfur assimilation is highly induced by SO2 in an SO-dependent manner [Arabidopsis thaliana, Solanum lycopersicum]
Inhibitors (-): RNAi (abrogates sulfite oxidase expression, whereby accumulating relatively less sulfate after SO2 application and showing enhanced induction of senescence and wounding associated transcripts, leaf necrosis and chlorophyll bleaching) [Arabidopsis thaliana, Solanum lycopersicum]
Source tissue: hypocotyl [Arabidopsis thaliana]; leaf [Arabidopsis thaliana, Solanum lycopersicum]; young inflorescences [Arabidopsis thaliana]; root (vasculatures and tips) [Arabidopsis thaliana]; stem [Arabidopsis thaliana]
Molecular weight: 45000 Da (immuno-detection) [Arabidopsis thaliana]
Cloning: constitutive overexpression [Arabidopsis thaliana, Solanum lycopersicum]
Application: plants can utilize sulfite oxidase in a sulfite oxidative pathway to cope with sulfite overflow. Protects plants from toxic doses of SO2 gas [Arabidopsis thaliana, Solanum lycopersicum]

Spricigo, R.; Dronov, R.; Rajagopalan, K.V.; Lisdat, F.; Leimkuehler, S.; Scheller, F.W.; Wollenberger, U. Electrocatalytically functional multilayer assembly of sulfite oxidase and cytochrome c (2008), Soft Matter, 4, 972-978.
Organisms: Homo sapiens
Substrates and products: sulfite + cytochrome c -> sulfate + reduced cytochrome c
KM: 0.001 mM for sulfite
pH optimum: 7
pI: 5.5
Cloning: His-tagged SO expressed in Escherichia coli TP1000 cells containing plasmid pTG718
Purification: on Ni-NTA resin
Application: food industry (artificial ETC composed of cytochrome c and sulfite oxidase formed by the layer-by-layer technique using a polyelectrolyte. The multilayer technology, e.g. sulfite oxidase-cyt c multilayer electrode may act as an anode in a bio-fuel cell and furthermore such multilayers may be exploited as a biosensor for the detection of sulfite, which is used as a preservative in wine and other foodstuffs)

Ahmad, A.; Ahmad, S.; Baig, M.A. Purification and characterization of sulfite oxidase from goat liver (2008), Indian J. Biochem. Biophys., 45, 379-386.
Organisms: Capra hircus
Substrates and products: SO32- + H2O + 2 Fe(III)cytochrome c -> SO42- + 2 Fe(II)cytochrome c + 2 H+; SO32- + H2O + 2 ferricyanide -> SO42- + 2 ferrocyanide + 2 H+
Cofactors: heme; molybdopterin
KM: 0.698 mM for ferricyanide
Specific activity: 0.4036 µmol/min/mg
Source tissue: kidney; liver; muscle
Subunits: dimer (2 x 56000, gel filtration, SDS-PAGE)
Molecular weight: 113000 Da (gel filtration)
pH optimum: 8.5
Storage: -20°C, more than 2 months, without any loss of activity
Names used: sulfite oxidase

Klein, E.; Astashkin, A.; Ganyushin, D.; Riplinger, C.; Johnson-Winters, K.; Neese, F.; Enemark, J. Direct detection and characterization of chloride in the active site of the low-pH form of sulfite oxidase using electron spin echo envelope modulation spectroscopy, isotopic labeling, and density functional theory calculations (2009), Inorg. Chem., 48, 4743-4752.
Organisms: Gallus gallus
Protein: SUOX (P07850)
Cofactors: molybdopterin
Names used: sulfite oxidase

Byrne, R.S.; Hansch, R.; Mendel, R.R.; Hille, R. The oxidative half-reaction of Arabidopsis thaliana sulfite oxidase. Generation of superoxide by a peroxisomal enzyme (2009), J. Biol. Chem., 284, 35479-35484.
Organisms: Arabidopsis thaliana
Substrates and products: SO32- + H2O + O2 -> SO42- + H2O2
Cofactors: molybdopterin
Localisation: peroxisome
Names used: sulfite oxidase

Astashkin, A.V.; Klein, E.L.; Ganyushin, D.; Johnson-Winters, K.; Neese, F.; Kappler, U.; Enemark, J.H. Exchangeable oxygens in the vicinity of the molybdenum center of the high-pH form of sulfite oxidase and sulfite dehydrogenase (2009), Phys. Chem. Chem. Phys., 11, 6733-6742.
Organisms: Gallus gallus
Protein: SUOX (P07850)
Substrates and products: SO32- + H2O + O2 -> SO42- + H2O2
Cofactors: molybdopterin
Names used: sulfite oxidase

Kuecuekatay, V.; Genc, O.; Kocamaz, E.; Emmungil, G.; Erken, H.; Bagci, H. Spinal reflexes in normal and sulfite oxidase deficient rats: effect of sulfite exposure (2008), Toxicol. Ind. Health, 24, 147-153.
Organisms: Rattus norvegicus
Substrates and products: SO32- + H2O + 2 ferricytochrome c -> SO42- + 2 ferrocytochrome c + 2 H+
Cofactors: molybdopterin
Localisation: mitochondrion
Source tissue: heart; kidney; liver
Names used: sulfite oxidase

Ahmad, A.; Sarfraz, A. Screening and partial immunochemical characterization of sulfite oxidase from plant source (2010), Indian J. Exp. Biol., 48, 83-86.
Organisms: Azadirachta indica, Cassia fistula, Saraca indica, Spinacia oleracea, Syzygium cumini
Natural substrates and products: sulfite + O2 + H2O -> sulfate + H2O2 [Spinacia oleracea, Syzygium cumini, Azadirachta indica, Cassia fistula, Saraca indica]
Substrates and products: the plant sulfite oxidase does not accept cyctochrome c as substrate [Spinacia oleracea, Syzygium cumini, Azadirachta indica, Cassia fistula, Saraca indica]; sulfite + ferricyanide + H2O -> sulfate + ferrocyanide [Spinacia oleracea, Syzygium cumini, Azadirachta indica, Cassia fistula, Saraca indica]
Cofactors: heme [Spinacia oleracea, Syzygium cumini, Azadirachta indica, Cassia fistula, Saraca indica]; molybdopterin [Spinacia oleracea, Syzygium cumini, Azadirachta indica, Cassia fistula, Saraca indica]
Specific activity: 0.0162 µmol/min/mg (crude extract, at 25°C, pH 8.0, in 25 mM Tris-HCl) [Cassia fistula]; 0.0322 µmol/min/mg (crude extract, at 25°C, pH 8.0, in 25 mM Tris-HCl) [Azadirachta indica]; 0.1006 µmol/min/mg (crude extract, at 25°C, pH 8.0, in 25 mM Tris-HCl) [Spinacia oleracea]; 0.1457 µmol/min/mg (crude extract, at 25°C, pH 8.0, in 25 mM Tris-HCl) [Saraca indica]; 0.2032 µmol/min/mg (crude extract, at 25°C, pH 8.0, in 25 mM Tris-HCl) [Syzygium cumini]
Localisation: peroxisome [Spinacia oleracea, Syzygium cumini, Azadirachta indica, Cassia fistula, Saraca indica]
Source tissue: leaf [Spinacia oleracea, Syzygium cumini, Azadirachta indica, Cassia fistula, Saraca indica]

Zhang, X.; Wong, S.M. Hibiscus chlorotic ringspot virus upregulates plant sulfite oxidase transcripts and increases sulfate levels in kenaf (Hibiscus cannabinus L.) (2009), J. Gen. Virol., 90, 3042-3050.
Organisms: Hibiscus cannabinus
Protein: kenaf
Substrates and products: sulfite + ferricyanide + H2O -> sulfate + ferrocyanide
Expression: up-regulated (sulfate oxidase SO activity and sulate-oxidase-dependent H2O2-generating activity in Hibiscus chlorotic ringspot virus-infected leaves increases about 4.5fold compared with that in mock-inoculated kenaf plants)
Localisation: peroxisome
Source tissue: leaf
Names used: sulfite oxidase

Droegemueller, C.; Tetens, J.; Sigurdsson, S.; Gentile, A.; Testoni, S.; Lindblad-Toh, K.; Leeb, T. Identification of the bovine Arachnomelia mutation by massively parallel sequencing implicates sulfite oxidase (SUOX) in bone development (2010), PLoS Genet., 6, e1001079.
Organisms: Bos taurus
Cofactors: heme
Variants: a 1 bp insertion located in exon 4 of the bovine SUOX gene (c.363-364insG) is the causative mutation for arachnomelia
Names used: SUOX

Qiu, J.; Wilson, H.; Rajagopalan, K. Structure-based alteration of substrate specificity and catalytic activity of sulfite oxidase from sulfite oxidation to nitrate reduction (2012), Biochemistry, 51, 1134-1147.
Organisms: Gallus gallus, Homo sapiens
Protein: SUOX (P07850) [Gallus gallus]
Substrates and products: sulfite + cytochrome c -> sulfate + reduced cytochrome c [Homo sapiens, Gallus gallus]; sulfite + ferricyanide + H2O -> sulfate + ferrocyanide [Homo sapiens, Gallus gallus]
KM: 0.00046 mM for sulfite (mutant V474M, 25°C, pH 6.0) [Homo sapiens]; 0.0013 mM for sulfite (wild-type, 25°C, pH 6.0) [Homo sapiens]; 0.00133 mM for sulfite (wild-type, 25°C, pH 7.0) [Gallus gallus]; 0.00134 mM for sulfite (mutant V474M, 25°C, pH 7.0) [Homo sapiens]; 0.0019 mM for sulfite (mutant R472M, 25°C, pH 6.0) [Homo sapiens]; 0.0023 mM for sulfite (mutant R472Q, 25°C, pH 6.0) [Homo sapiens]; 0.0025 mM for sulfite (mutant R472M, 25°C, pH 7.0) [Homo sapiens]; 0.0027 mM for sulfite (wild-type, 25°C, pH 7.0) [Homo sapiens]; 0.0032 mM for sulfite (mutant V474M, 25°C, pH 8.0) [Homo sapiens]; 0.0035 mM for sulfite (mutant R472Q, 25°C, pH 7.0) [Homo sapiens]; 0.0043 mM for sulfite (wild-type, 25°C, pH 8.0) [Homo sapiens]; 0.0047 mM for sulfite (mutant R472M, 25°C, pH 8.0) [Homo sapiens]; 0.008 mM for sulfite (wild-type, 25°C, pH 8.5) [Gallus gallus]; 0.0083 mM for sulfite (wild-type, 25°C, pH 8.5) [Homo sapiens]; 0.013 mM for sulfite (mutant R472Q, 25°C, pH 8.0) [Homo sapiens]; 0.0144 mM for sulfite (mutant V474M, 25°C, pH 9.0) [Homo sapiens]; 0.016 mM for sulfite (mutant R472Q, 25°C, pH 8.5) [Homo sapiens]; 0.021 mM for sulfite (mutant R472M, 25°C, pH 9.0) [Homo sapiens]; 0.022 mM for sulfite (wild-type, 25°C, pH 9.0) [Homo sapiens]; 0.0319 mM for sulfite (mutant V474M, 25°C, pH 9.5) [Homo sapiens]; 0.0354 mM for sulfite (mutant V474M, 25°C, pH 8.5) [Homo sapiens]; 0.04 mM for sulfite (mutant V474M, 25°C, pH 10.0) [Homo sapiens]; 0.045 mM for sulfite (mutant R472Q, 25°C, pH 9.0) [Homo sapiens]; 0.0529 mM for sulfite (wild-type, 25°C, pH 10.0) [Homo sapiens]; 0.0537 mM for sulfite (mutant R472M, 25°C, pH 9.5) [Homo sapiens]; 0.0614 mM for sulfite (mutant Y343F/R472Q, 25°C, pH 6.0) [Homo sapiens]; 0.067 mM for sulfite (wild-type, 25°C, pH 9.5) [Homo sapiens]; 0.0877 mM for sulfite (mutant Y343F/R472Q, 25°C, pH 7.0) [Homo sapiens]; 0.094 mM for sulfite (mutant R472M, 25°C, pH 8.5) [Homo sapiens]; 0.0947 mM for sulfite (mutant Y343N, 25°C, pH 7.0) [Homo sapiens]; 0.0953 mM for sulfite (mutant Y343N, 25°C, pH 6.0) [Homo sapiens]; 0.0967 mM for sulfite (mutant R472Q, 25°C, pH 9.5) [Homo sapiens]; 0.0969 mM for sulfite (mutant R472M, 25°C, pH 10.0) [Homo sapiens]; 0.181 mM for sulfite (mutant R472Q, 25°C, pH 10.0) [Homo sapiens]; 0.2827 mM for sulfite (mutant Y343F/R472Q, 25°C, pH 8.0) [Homo sapiens]; 0.297 mM for sulfite (mutant Y343N, 25°C, pH 8.0) [Homo sapiens]; 0.712 mM for sulfite (mutant Y343F/R472Q, 25°C, pH 8.5) [Homo sapiens]; 0.85 mM for sulfite (mutant Y343N, 25°C, pH 8.5) [Homo sapiens]; 1.1 mM for sulfite (mutant Y343N/R472M/V474M, 25°C, pH 6.0) [Homo sapiens]; 1.42 mM for sulfite (mutant Y343N/R472M/V474M, 25°C, pH 7.0) [Homo sapiens]; 2.14 mM for sulfite (mutant Y343N/R472M/V474M, 25°C, pH 8.0) [Homo sapiens]; 2.46 mM for sulfite (mutant Y343N, 25°C, pH 9.0) [Homo sapiens]; 3.34 mM for sulfite (mutant Y343F/R472Q, 25°C, pH 9.0) [Homo sapiens]; 4.64 mM for sulfite (mutant Y343N/R472M, 25°C, pH 7.0) [Homo sapiens]; 8.6 mM for sulfite (mutant Y322N/R450M, 25°C, pH 7.0) [Gallus gallus]; 9.37 mM for sulfite (mutant Y343N, 25°C, pH 9.5) [Homo sapiens]; 11.73 mM for sulfite (mutant Y322N/R450M, 25°C, pH 8.5) [Gallus gallus]; 12 mM for sulfite (mutant Y343N, 25°C, pH 10.0) [Homo sapiens]; 14 mM for sulfite (mutant Y343N/R472M/V474M, 25°C, pH 8.5) [Homo sapiens]; 16.8 mM for sulfite (mutant Y343N/R472M, 25°C, pH 6.0) [Homo sapiens]; 19.28 mM for sulfite (mutant Y343N/R472M, 25°C, pH 8.0) [Homo sapiens]; 39.9 mM for sulfite (mutant Y343F/R472Q, 25°C, pH 9.5) [Homo sapiens]; 42.99 mM for sulfite (mutant Y343N/R472M, 25°C, pH 8.5) [Homo sapiens]; 55.5 mM for sulfite (mutant Y343N/R472M/V474M, 25°C, pH 9.0) [Homo sapiens]; 59.6 mM for sulfite (mutant Y343F/R472Q, 25°C, pH 10.0) [Homo sapiens]; 85.64 mM for sulfite (mutant Y343N/R472M, 25°C, pH 9.0) [Homo sapiens]; 111 mM for sulfite (mutant Y343N/R472M/V474M, 25°C, pH 9.5) [Homo sapiens]; 208 mM for sulfite (mutant Y343N/R472m, 25°C, pH 9.5) [Homo sapiens]; 418 mM for sulfite (mutant Y343N/R472M/V474M, 25°C, pH 10.0) [Homo sapiens]
kcat: 0.46 s-1 for sulfite (mutant R472M, 25°C, pH 10.0) [Homo sapiens]; 0.52 s-1 for sulfite (mutant R472Q, 25°C, pH 10.0) [Homo sapiens]; 0.97 s-1 for sulfite (mutant Y343N/R472Q, 25°C, pH 9.5) [Homo sapiens]; 1.13 s-1 for sulfite (mutant Y343N/R472Q, 25°C, pH 7.0) [Homo sapiens]; 1.13 s-1 for sulfite (mutant Y343N/R472Q, 25°C, pH 9.0) [Homo sapiens]; 1.33 s-1 for sulfite (mutant Y343N/R472Q, 25°C, pH 8.0) [Homo sapiens]; 1.35 s-1 for sulfite (mutant Y343N/R472Q, 25°C, pH 6.0) [Homo sapiens]; 1.42 s-1 for sulfite (mutant Y343N/R472Q, 25°C, pH 8.5) [Homo sapiens]; 1.44 s-1 for sulfite (mutant Y343F/R472Q, 25°C, pH 6.0) [Homo sapiens]; 1.7 s-1 for sulfite (mutant R472Q, 25°C, pH 9.5) [Homo sapiens]; 1.73 s-1 for sulfite (mutant Y343F/R472Q, 25°C, pH 7.0) [Homo sapiens]; 1.8 s-1 for sulfite (mutant R472M, 25°C, pH 9.5) [Homo sapiens]; 1.9 s-1 for sulfite (mutant Y343N/R472M/V474M, 25°C, pH 6.0) [Homo sapiens]; 2.05 s-1 for sulfite (mutant Y343F/R472Q, 25°C, pH 8.0) [Homo sapiens]; 2.25 s-1 for sulfite (mutant Y343F/R472Q, 25°C, pH 8.5) [Homo sapiens]; 2.3 s-1 for sulfite (mutant Y343F/R472Q, 25°C, pH 9.0) [Homo sapiens]; 2.52 s-1 for sulfite (mutant Y322N/R450M, 25°C, pH 8.5) [Gallus gallus]; 2.8 s-1 for sulfite (mutant Y343N/R472M/V474M, 25°C, pH 10.0) [Homo sapiens]; 2.96 s-1 for sulfite (mutant Y343F/R472Q, 25°C, pH 10.0) [Homo sapiens]; 3.17 s-1 for sulfite (mutant Y343N, 25°C, pH 6.0) [Homo sapiens]; 3.4 s-1 for sulfite (mutant Y343N/R472M/V474M, 25°C, pH 7.0) [Homo sapiens]; 3.45 s-1 for sulfite (mutant R472M, 25°C, pH 9.0) [Homo sapiens]; 3.5 s-1 for sulfite (mutant R472M, 25°C, pH 8.0) [Homo sapiens]; 3.58 s-1 for sulfite (mutant Y343N/R472M/V474M, 25°C, pH 8.0) [Homo sapiens]; 3.6 s-1 for sulfite (mutant R472M, 25°C, pH 7.0) [Homo sapiens]; 3.8 s-1 for sulfite (mutant R472M, 25°C, pH 8.5) [Homo sapiens]; 3.9 s-1 for sulfite (mutant Y343N/R472M/V474M, 25°C, pH 8.5) [Homo sapiens]; 4.24 s-1 for sulfite (mutant R472Q, 25°C, pH 9.0) [Homo sapiens]; 4.38 s-1 for sulfite (mutant Y343N, 25°C, pH 10.0) [Homo sapiens]; 4.6 s-1 for sulfite (mutant R472Q, 25°C, pH 8.5) [Homo sapiens]; 4.83 s-1 for sulfite (mutant Y322N/R450M, 25°C, pH 7.0) [Gallus gallus]; 4.9 s-1 for sulfite (mutant Y343F/R472Q, 25°C, pH 9.5) [Homo sapiens]; 5 s-1 for sulfite (mutant R472M, 25°C, pH 6.0) [Homo sapiens]; 5.23 s-1 for sulfite (mutant Y343N/R472M/V474M, 25°C, pH 9.5) [Homo sapiens]; 5.6 s-1 for sulfite (mutant Y343N/R472M/V474M, 25°C, pH 9.0) [Homo sapiens]; 5.8 s-1 for sulfite (mutant R472Q, 25°C, pH 7.0) [Homo sapiens]; 5.96 s-1 for sulfite (mutant V474M, 25°C, pH 6.0) [Homo sapiens]; 8.1 s-1 for sulfite (mutant Y343N, 25°C, pH 9.5) [Homo sapiens]; 8.2 s-1 for sulfite (mutant R472Q, 25°C, pH 6.0) [Homo sapiens]; 9.3 s-1 for sulfite (mutant R472Q, 25°C, pH 8.0) [Homo sapiens]; 11.4 s-1 for sulfite (mutant V474M, 25°C, pH 7.0) [Homo sapiens]; 12.4 s-1 for sulfite (mutant V474M, 25°C, pH 10.0) [Homo sapiens]; 12.8 s-1 for sulfite (mutant Y343N, 25°C, pH 7.0) [Homo sapiens]; 13 s-1 for sulfite (wild-type, 25°C, pH 10.0) [Homo sapiens]; 13.2 s-1 for sulfite (wild-type, 25°C, pH 6.0) [Homo sapiens]; 13.75 s-1 for sulfite (mutant Y343N, 25°C, pH 8.0) [Homo sapiens]; 15.5 s-1 for sulfite (mutant Y343N, 25°C, pH 9.0) [Homo sapiens]; 15.8 s-1 for sulfite (mutant V474M, 25°C, pH 8.5) [Homo sapiens]; 16.9 s-1 for sulfite (mutant Y343N, 25°C, pH 8.5) [Homo sapiens]; 17.1 s-1 for sulfite (mutant V474M, 25°C, pH 9.5) [Homo sapiens]; 17.8 s-1 for sulfite (mutant V474M, 25°C, pH 8.0) [Homo sapiens]; 19.6 s-1 for sulfite (mutant V474M, 25°C, pH 9.0) [Homo sapiens]; 24.2 s-1 for sulfite (wild-type, 25°C, pH 7.0) [Homo sapiens]; 25.7 s-1 for sulfite (wild-type, 25°C, pH 9.0) [Homo sapiens]; 25.9 s-1 for sulfite (wild-type, 25°C, pH 8.0) [Homo sapiens]; 26.3 s-1 for sulfite (wild-type, 25°C, pH 9.5) [Homo sapiens]; 26.9 s-1 for sulfite (wild-type, 25°C, pH 8.5) [Homo sapiens]; 36.1 s-1 for sulfite (wild-type, 25°C, pH 7.0) [Gallus gallus]; 73 s-1 for sulfite (wild-type, 25°C, pH 8.5) [Gallus gallus]
kcat/KM: 0.00047 mM-1 s-1 for sulfite (mutant Y343N/R472M, 25°C, pH 9.5) [Homo sapiens]; 0.00067 mM-1 s-1 for sulfite (mutant Y343N/R472M/V474M, 25°C, pH 10.0) [Homo sapiens]; 0.0013 mM-1 s-1 for sulfite (mutant Y343N/R472M, 25°C, pH 9.0) [Homo sapiens]; 0.0033 mM-1 s-1 for sulfite (mutant Y343N/R472m, 25°C, pH 8.5) [Homo sapiens]; 0.0047 mM-1 s-1 for sulfite (mutant Y343N/R472M/V474M, 25°C, pH 9.5) [Homo sapiens]; 0.0049 mM-1 s-1 for sulfite (mutant Y343F/R472Q, 25°C, pH 10.0) [Homo sapiens]; 0.0069 mM-1 s-1 for sulfite (mutant Y343N/R472m, 25°C, pH 8.0) [Homo sapiens]; 0.008 mM-1 s-1 for sulfite (mutant Y343N/R472M, 25°C, pH 6.0) [Homo sapiens]; 0.01 mM-1 s-1 for sulfite (mutant Y343N/R472M/V474M, 25°C, pH 9.0) [Homo sapiens]; 0.0124 mM-1 s-1 for sulfite (mutant Y343F/R472Q, 25°C, pH 9.5) [Homo sapiens]; 0.0244 mM-1 s-1 for sulfite (mutant Y343N/R472M, 25°C, pH 7.0) [Homo sapiens]; 0.0279 mM-1 s-1 for sulfite (mutant Y343N/R472M/V474M, 25°C, pH 8.5) [Homo sapiens]; 0.036 mM-1 s-1 for sulfite (mutant Y343N, 25°C, pH 10.0) [Homo sapiens]; 0.069 mM-1 s-1 for sulfite (mutant Y343F/R472Q, 25°C, pH 9.0) [Homo sapiens]; 0.0866 mM-1 s-1 for sulfite (mutant Y343N, 25°C, pH 9.5) [Homo sapiens]; 0.167 mM-1 s-1 for sulfite (mutant Y343N/R472M/V474M, 25°C, pH 8.0) [Homo sapiens]; 0.173 mM-1 s-1 for sulfite (mutant Y343N/R472M/V474M, 25°C, pH 6.0) [Homo sapiens]; 0.214 mM-1 s-1 for sulfite (mutant Y322N/R450M, 25°C, pH 8.5) [Gallus gallus]; 0.237 mM-1 s-1 for sulfite (mutant Y343N/R472M/V474M, 25°C, pH 7.0) [Homo sapiens]; 0.316 mM-1 s-1 for sulfite (mutant Y343F/R472Q, 25°C, pH 8.5) [Homo sapiens]; 0.632 mM-1 s-1 for sulfite (mutant Y343N, 25°C, pH 9.0) [Homo sapiens]; 0.725 mM-1 s-1 for sulfite (mutant Y343F/R472Q, 25°C, pH 8.0) [Homo sapiens]; 1.97 mM-1 s-1 for sulfite (mutant Y343F/R472Q, 25°C, pH 7.0) [Homo sapiens]; 1.99 mM-1 s-1 for sulfite (mutant Y343N, 25°C, pH 8.5) [Homo sapiens]; 2.35 mM-1 s-1 for sulfite (mutant Y343F/R472Q, 25°C, pH 6.0) [Homo sapiens]; 3.33 mM-1 s-1 for sulfite (mutant Y343N, 25°C, pH 6.0) [Homo sapiens]; 4.63 mM-1 s-1 for sulfite (mutant Y343N, 25°C, pH 8.0) [Homo sapiens]; 8.6 mM-1 s-1 for sulfite (wild-type, 25°C, pH 7.0) [Gallus gallus]; 13.5 mM-1 s-1 for sulfite (mutant Y343N, 25°C, pH 7.0) [Homo sapiens]; 30.8 mM-1 s-1 for sulfite (mutant V474M, 25°C, pH 10.0) [Homo sapiens]; 53.6 mM-1 s-1 for sulfite (mutant V474M, 25°C, pH 9.5) [Homo sapiens]; 136 mM-1 s-1 for sulfite (mutant V474M, 25°C, pH 9.0) [Homo sapiens]; 246 mM-1 s-1 for sulfite (wild-type, 25°C, pH 10.0) [Homo sapiens]; 392 mM-1 s-1 for sulfite (wild-type, 25°C, pH 9.5) [Homo sapiens]; 446 mM-1 s-1 for sulfite (mutant V474M, 25°C, pH 8.5) [Homo sapiens]; 558 mM-1 s-1 for sulfite (mutant V474M, 25°C, pH 8.0) [Homo sapiens]; 851 mM-1 s-1 for sulfite (mutant V474M, 25°C, pH 7.0) [Homo sapiens]; 1160 mM-1 s-1 for sulfite (wild-type, 25°C, pH 9.0) [Homo sapiens]; 1300 mM-1 s-1 for sulfite (mutant V474M, 25°C, pH 6.0) [Homo sapiens]; 3260 mM-1 s-1 for sulfite (wild-type, 25°C, pH 8.5) [Homo sapiens]; 5950 mM-1 s-1 for sulfite (wild-type, 25°C, pH 8.0) [Homo sapiens]; 8690 mM-1 s-1 for sulfite (wild-type, 25°C, pH 8.5) [Gallus gallus]; 8900 mM-1 s-1 for sulfite (wild-type, 25°C, pH 7.0) [Homo sapiens]; 10000 mM-1 s-1 for sulfite (wild-type, 25°C, pH 6.0) [Homo sapiens]; 27000 mM-1 s-1 for sulfite (mutant Y322N/R450M, 25°C, pH 7.0) [Gallus gallus]
Variants: R472M (introduction of predicted catalytic site residues of assimilatory nitrate reductase, kinetic analysis) [Homo sapiens]; R472Q (introduction of predicted catalytic site residues of assimilatory nitrate reductase, kinetic analysis) [Homo sapiens]; V474M (active site mutant, kinetic analysis) [Homo sapiens]; Y322F/R450M (introduction of predicted catalytic site residues of assimilatory nitrate reductase, markedly decreased ability to bind sulfite at pH 8.5) [Gallus gallus]; Y343F/R472Q (active site mutant, kinetic analysis) [Homo sapiens]; Y343N (active site mutant, kinetic analysis) [Homo sapiens]; Y343N/R472M (active site mutant, kinetic analysis) [Homo sapiens]; Y343N/R472M/V474M (active site mutant, kinetic analysis) [Homo sapiens]

Davis, A.; Cornelison, M.; Meyers, K.; Rajapakshe, A.; Berry, R.; Tollin, G.; Enemark, J. Effects of mutating aromatic surface residues of the heme domain of human sulfite oxidase on its heme midpoint potential, intramolecular electron transfer, and steady-state kinetics (2013), Dalton Trans., 42, 3043-3049.
Organisms: Homo sapiens
Substrates and products: sulfite + cytochrome c -> sulfate + reduced cytochrome c
Cofactors: heme (interactions of residue H90 with a heme propionate group destabilize the Fe(III) state of the heme)
KM: 0.0017 mM for sulfite (mutant Y83A, pH 8.0, 25°C); 0.0028 mM for sulfite (mutant H90F, pH 8.0, 25°C); 0.0038 mM for sulfite (mutant F79A, pH 8.0, 25°C); 0.0039 mM for sulfite (mutant H90Y, pH 8.0, 25°C); 0.008 mM for sulfite (mutant F57Y, pH 8.0, 25°C); 0.011 mM for sulfite (wild-type, pH 8.0, 25°C); 0.012 mM for sulfite (mutant Y83F, pH 8.0, 25°C); 0.013 mM for sulfite (mutant F57A, pH 8.0, 25°C)
kcat: 3-6 s-1 for sulfite (mutant Y83F, pH 8.0, 25°C); 7 s-1 for sulfite (mutant Y83A, pH 8.0, 25°C); 13 s-1 for sulfite (mutant F79A, pH 8.0, 25°C); 16 s-1 for sulfite (mutant F57A, pH 8.0, 25°C); 19 s-1 for sulfite (mutant F57Y, pH 8.0, 25°C); 19 s-1 for sulfite (mutant H90F, pH 8.0, 25°C); 27 s-1 for sulfite (wild-type, pH 8.0, 25°C); 42 s-1 for sulfite (mutant H90Y, pH 8.0, 25°C)
Variants: F57A (the size and hydrophobicity of F57 play an important role in modulating the heme potential, residue F57 also affects the intramolecular electron transfer rate); F57Y (the size and hydrophobicity of F57 play an important role in modulating the heme potential, residue F57 also affects the intramolecular electron transfer rate); F79A (the size and hydrophobicity of F57 play an important role in modulating the heme potential, residue F57 also affects the intramolecular electron transfer rate); H90F (interactions of H90 with a heme propionate group destabilize the Fe(III) state of the heme); H90Y (interactions of H90 with a heme propionate group destabilize the Fe(III) state of the heme); Y83A (mutation is located on the surface of the heme domain, but not in direct contact with the heme or the propionate groups, little effect on either intramolecular electron transfer or the heme potential); Y83F (mutation is located on the surface of the heme domain, but not in direct contact with the heme or the propionate groups, little effect on either intramolecular electron transfer or the heme potential)

Low, L.; Ryan Kilmartin, J.; Bernhardt, P.; Kappler, U. How are "atypical" sulfite dehydrogenases linked to cell metabolism? Interactions between the sort sulfite dehydrogenase and small redox proteins (2011), Front. Microbiol., 2, 58.
Organisms: Sinorhizobium meliloti
Protein: F7X8Y3
Substrates and products: sulfite + cytochrome c -> sulfate + reduced cytochrome c (substrates horse heart cytochrome c, and recombinant Starkeya novella cytochrome c are only reduced to about 40% while Sinorhizobium meliloti cytochrome c is almost completely reduced. Enzyme interacts with two small redox proteins, a cytochrome c and a Cu containing pseudoazurin, that are encoded in the same operon and are co-transcribed with the sorT gene)
Metals and ions: Molybdenum (recombinant enzyme contains 0.69 molecules of Mo per protein subunit)
Function: physiological function (enzyme is able to couple efficiently to a cytochrome c isolated from the same organism despite being unable to efficiently reduce horse heart cytochrome c. Enzyme interacts with two small redox proteins, a cytochrome c and a Cu containing pseudoazurin, that are encoded in the same operon and are co-transcribed with the sorT gene. The pseudoazurin may act as an intermediate electron shuttle between. The protein system appears to couple directly to the respiratory chain, most likely to a cytochrome oxidase)
Localisation: cytoplasm
Subunits: dimer (2 * 42669, mass spectrometry, 2 * 42791, calculated)
Molecular weight: 42669 Da (2 * 42669, mass spectrometry, 2 * 42791, calculated); 42791 Da (2 * 42669, mass spectrometry, 2 * 42791, calculated); 71000 Da (gel filtration)
Cloning: expression in Escherichia coli
Names used: SorT